DNA base excision repair: A mechanism of trinucleotide repeat expansion
DNA base excision repair: A mechanism of trinucleotide repeat expansion. Yuan Liu, et al. Trends Biochem Sci. ;37(4):162-172. PMC3323758, Figure 4

The scheme illustrates the important role of coordinated handoff of single-stranded BER intermediates between pol β and FEN1 in regulating the stability of CAG repeats during BER of 8-oxoG in the context of CAG repeats (shown in purple). (Pathway 1) The single-stranded repair intermediates are handed off effectively between pol β and FEN1. After pol β gap-filling with dGMP insertion and FEN1 removal of the sugar phosphate ( ) plus 1 nucleotide, pol β then conducts gap-filling (dCMP insertion) and a nicked DNA intermediate is produced. This process occurs without strand slippage that could result in hairpin structures. The nicked intermediate is subsequently sealed by DNA ligase, and repeat expansion will not occur.(Pathway 2) If pol β and FEN1 coordination is disrupted by spontaneous strand slippage, CAG repeat hairpin structures will form, the multi-nucleotide gap will be filled by pol β, and pol β terminates synthesis at the base of the hairpin. FEN1 flap cleavage activity also will be inhibited. Thus, stabile hairpin structures inhibit FEN1 conventional cleavage at the 3′-base of the hairpin, as illustrated. Alternatively, FEN1 “alternate cleavage” of a short 5′-flap at the base of the hairpin will result in a ligatable nick, ligation and repeat expansion.

Text mining of the figure suggests these Homo sapiens genes: OGG1, FEN1, TNR, POLB
